Organism: Homo sapiens

Regulation collected from pathway and interaction resources:
- Binding partners, no direction known: RPP30 [HINT, HPRD; PMID 11455963, 30454648, 33961781, 35271311]; RPP38 [HINT, HPRD; PMID 11455963, 30454648, 33961781]; RPP40 [HINT, HPRD, IntAct, SPIKE; PMID 15096576, 30454648, 33961781, 17145710]

Intercellular roles and location: intracellular

Target: RPP21
Identifier: Q9H633
Protein name: Ribonuclease P protein subunit p21